Organism: Homo sapiens

Receptors in cell-cell communication lists:
1. HSPA5 (Endoplasmic reticulum chaperone BiP): listed by OmniPath ligrecextra

Ligand: CDNF
Protein name: Cerebral dopamine neurotrophic factor